Text mining of the figure suggests these Homo sapiens genes: SRC, JAK1, JAK2, STAT3, CCND1

Caption: A schematic diagram showing the effects of ABZ on STAT3/5 signaling pathway via modulating SHP-1 expression.
Paper: Albendazole Exhibits Anti-Neoplastic Actions against Gastric Cancer Cells by Affecting STAT3 and STAT5 Activation by Pleiotropic Mechanism(s). Min Hee Yang, et al. Biomedicines. 2021 Apr;9(4):362. PMC8065911, Figure 7
Pathway figure: Schematic diagram showing the effects of ABZ on STAT3/5 signaling pathway via modulating SHP-1 expression
